Candidate Homo sapiens genes, from OCR of the figure and alias matching: PIGA, DHODH, CAD, GLDC, C3

Caption: This upregulation of GLDC modulates the glycolytic pathway through pyrimidine metabolism, thereby promoting the proliferation of glomerular mesangial cells. Concurrently, the secretions from glomerular mesangial cells, such as C3, TGF-β1, and MCP-1, are increased. These secreted factors contribute to enhanced inflammatory responses, recruitment of macrophages, and fibrotic reactions in the surrounding interstitium
Paper: Glycine decarboxylase advances IgA nephropathy by boosting mesangial cell proliferation through the pyrimidine pathway. Yi Xiong, et al. EMBO Mol Med. 2025 Nov;17(11). PMC12603144, F8
Pathway figure: Under the stimulation of pIgA, the expression of GLDC in glomerular mesangial cells is increased
